beta-lactotensin
Rattus norvegicus, Comparative Toxicogenomics Database, MeSH C102984

Interactions in context:
- beta-lactotensin binds to and results in increased activity of NTSR2 protein (PMID 23756650)
